MNXR108706: nucleoside:purine(pyrimidine) deoxy-D-ribosyltransferase

Reaction: nucleobase [side 1] + a 2'-deoxyribonucleoside [side 2] = nucleobase [side 2] + a 2'-deoxyribonucleoside [side 1]
Mass and charge balanced. Transport between compartments.
EC numbers: 2.4.2.6 (nucleoside deoxyribosyltransferase)

The same reaction in each source database:
- KEGG R04168#2 (nucleoside:purine(pyrimidine) deoxy-D-ribosyltransferase): Deoxynucleoside [outside] + Base [inside] <=> Deoxynucleoside [inside] + Base [outside]
